Transcriptional coverage of penguin transcripts within the vertebrate nuclear factor kappa B (NFKB) signaling pathway (#04064)
Blood transcriptome resources of chinstrap (Pygoscelis antarcticus) and gentoo (Pygoscelis papua) penguins from the South Shetland Islands, Antarctica. Bo-Mi Kim, et al. Genomics Inform. 2019 Mar;17(1):e5. PMC6459169, F3

Transcriptional coverage of penguin transcripts within the vertebrate nuclear factor kappa B (NF-κB) signaling pathway (#04064). Matched homologues of each penguin are highlighted in different colors.

Candidate Homo sapiens genes, from OCR of the figure and alias matching: DAO, LAT, BLNK, TRAF6, LBP, TNF, MIP, TRA, LTB, BED, LEP, LTA, RAI2, AR
